Model for vertebrate limb induction and outgrowth
Pdlim7 is required for maintenance of the mesenchymal/epidermal Fgf signaling feedback loop during zebrafish pectoral fin development. Troy Camarata, et al. BMC Dev Biol. 2010;10:104-104. PMC2967529, F8

Model for vertebrate limb induction and outgrowth. During zebrafish fin induction, Tbx5 activates parallel pathways in the lateral plate mesoderm. In one pathway, Tbx5 transcriptionally activiates fgf24, which then initiates a signaling cascade leading to the activation of fgf10. In a second pathway, Tbx5 activity indirectly regulates the expression of fgfr2 (A). During fin outgrowth, Tbx5 transcriptional activity is negatively regulated by Pdlim7-mediated nucleocytoplasmic shuttling. Relocation and retention of Tbx5 at the actin cytoskeleton results in transcriptional restriction of fgf24 in the limb mesenchyme. The mesenchymal downregulation is required for initiating Fgf24 expression in the AER, which is a critical step to establish the reciprocal signaling loop with the mesenchyme to maintain fgf10 and fgfr2 expression (B). Solid arrows denote transcriptional regulation. Dashed arrows indicate signal transduction regulation.

Candidate Homo sapiens genes, from OCR of the figure and alias matching: PDLIM7, FGF8, FGF10, TBX5, FGFR2
